Relations of Homo sapiens UIMC1 in PhosphoSitePlus, through Pathway Commons

UIMC1 has its phosphorylation controlled by ATM [PMID 18519686]; ATR [PMID 18519686]; CDK1 [PMID 15302935, 18669648, 19651622, 20068231, 20164059, 20363803 and 22 more]; CHEK1 [PMID 18669648, 19276368, 21712546, 21851590, 22617229, 23186163 and 5 more]; CSNK2A1 [PMID 17081983, 18452278, 18669648, 19651622, 19690332, 20068231 and 18 more].